CYPArm2, Cytochrome P450 (MITE MITE0000295; uniprot A0A7S5T5B1, genpept QJQ03971.1)

Organism: Armillaria gallica
Cluster: armillyl orsellinate, 8α-hydroxy-6-protoilludene (MIBiG BGC0002445)
Cofactors: Heme
Cytochrome P450 with monooxygenase activity

Reaction 1: hydroxylation, monooxygenation. Protoilludene 13-hydroxylation in the biosynthesis of armillyl orsellinate-type sesquiterpenoids
  CC1=C2CC[C@]2(C)[C@H]2CC(C)(C)C[C@H]2C1 => CC1(C)C[C@H]2CC(CO)=C3CC[C@]3(C)[C@H]2C1 (hydroxylation of 6-protoilludene to 13-hydroxy-6-protoilludene) [intermediate]
  CC1=C2CC[C@]2(C)[C@H]2CC(C)(C)C[C@H]2C1O => CC1(C)C[C@H]2C(O)C(CO)=C3CC[C@]3(C)[C@H]2C1 (hydroxylation of 8α-hydroxy-6-protoilludene to 8α,13-dihydroxy-6-protoilludene) [intermediate]
  reaction SMARTS: [#6:1]1(-[#6:7])=[#6@@:2]2/[#6:10]-[#6:11]/[#6@:3]-2(\[#6:12])-[#6@:4]2\[#6:9]-[#6:13](-[#6:15])(-[#6:14])-[#6:8]\[#6@:5]-2-[#6:6]-1>>[#6:1]1(-[#6:7]-[#8])=[#6@@:2]2/[#6:10]-[#6:11]/[#6@:3]-2(\[#6:12])-[#6@:4]2\[#6:9]-[#6:13](-[#6:15])(-[#6:14])-[#6:8]\[#6@:5]-2-[#6:6]-1
  evidence: Heterologous expression; doi:10.1002/cbic.202300179

References: doi:10.1002/cbic.202300179